# arabinan degradation locus of Geobacillus stearothermophilus (PUL0013)

Experimentally studied polysaccharide utilization locus (dbCAN-PUL).
Substrate: arabinan
Direction: degradation
Organism: Geobacillus stearothermophilus
Genome: DQ868502.2, 1561-77747
Loci: ACE73663.1-ABI49957.1
Evidence: Northern Blot, RT-PCR, isothermal titration calorimetry, electrophoretic mobility shift assay
PMID: 21460081
CAZyme families: GH43_5|GH43,GH43|GH43_4,GH51,GH51,GH127,CE4,GH52,GH10,GH67,GH39,GH43_11
Paper: The L-Arabinan utilization system of Geobacillus stearothermophilus. 21460081, J Bacteriol. 2011 Jun;193(11):2838-50. doi: 10.1128/JB.00222-11. Epub 2011 Apr 1.

Geobacillus stearothermophilus T-6 is a thermophilic soil bacterium that has a 38-kb gene cluster for the utilization of arabinan, a branched polysaccharide that is part of the plant cell wall. The bacterium encodes a unique three-component regulatory system (araPST) that includes a sugar-binding lipoprotein (AraP), a histidine sensor kinase (AraS), and a response regulator (AraT) and lies adjacent to an ATP-binding cassette (ABC) arabinose transport system (araEGH). The lipoprotein (AraP) specifically bound arabinose, and gel mobility shift experiments showed that the response regulator, AraT, binds to a 139-bp fragment corresponding to the araE promoter region. Taken together, the results showed that the araPST system appeared to sense extracellular arabinose and to activate a specific ABC transporter for arabinose (AraEGH). The promoter regions of the arabinan utilization genes contain a 14-bp inverted repeat motif resembling an operator site for the arabinose repressor, AraR. AraR was found to bind specifically to these sequences, and binding was efficiently prevented in the presence of arabinose, suggesting that arabinose is the molecular inducer of the arabinan utilization system. The expression of the arabinan utilization genes was reduced in the presence of glucose, indicating that regulation is also mediated via a catabolic repression mechanism. The cluster also encodes a second putative ABC sugar transporter (AbnEFJ) whose sugar-binding lipoprotein (AbnE) was shown to interact specifically with linear and branched arabino-oligosaccharides. The final degradation of the arabino-oligosaccharides is likely carried out by intracellular enzymes, including two alpha-l-arabinofuranosidases (AbfA and AbfB), a beta-l-arabinopyranosidase (Abp), and an arabinanase (AbnB), all of which are encoded in the 38-kb cluster.

Genes in order:

araP, 1562-2569 (+): transporter, TC 3.A.1.2.20
araS, 2603-4378 (+): transporter, TC 8.A.59.2.1
araT, 4526-5740 (+): transcription factor, HTH_AraC,HTH_AraC,DBD-SUPERFAMILY + 0036286,DBD-SUPERFAMILY + 0035607
araE, 5919-7007 (+): transporter, TC 3.A.1.2.5
transposase, 6669-8129 (-)
IE1, 8371-9738 (+)
araG, 10188-11729 (+): transporter, TC 3.A.1.2.5
araH, 11731-12954 (+): transporter, TC 3.A.1.2.5
araR, 13260-14354 (+): transcription factor, GntR,DBD-SUPERFAMILY + 0043758
araD, 14448-15134 (+)
araB, 15151-16845 (+)
araA, 16859-18352 (+)
abp, 18792-19640 (+)
abnB, 21150-22097 (+): CAZyme, GH43_5 + GH43
abnE, 22425-23789 (+): signal transduction protein, SBP_bac_1
abnF, 23876-24802 (+): transporter, TC 3.A.1.1.20
abnJ, 24802-25710 (+): transporter, TC 3.A.1.1.23
abnA, 25740-28286 (+): CAZyme, GH43 + GH43_4
abfB, 28550-30070 (+): CAZyme, GH51
abfA, 30397-31905 (+): CAZyme, GH51
araJ, 31969-32964 (+)
araK, 32983-34035 (+)
araL, 34040-34861 (+)
araM, 34942-36072 (+)
araN, 36082-38010 (+): CAZyme, GH127
xynD, 38552-40279 (+): transporter, TC 8.A.59.2.1
xynC, 40272-41051 (+): transcription factor, HTH_AraC,HTH_AraC,DBD-SUPERFAMILY + 0036286,DBD-SUPERFAMILY + 0035607
xynE, 41156-42481 (+): signal transduction protein, SBP_bac_1
xynF, 42544-43413 (+): transporter, TC 3.A.1.1.18
xynG, 43428-44294 (+): transporter, TC 3.A.1.1.41
xylM, 44487-45455 (+)
axe1, 45479-46093 (+): CAZyme, CE4
xynB2, 46173-48290 (+): CAZyme, GH52
xynA2, 48293-49288 (+): CAZyme, GH10
transposase.CDS, 50053-51510 (+)
aguF, 53023-54105 (+): transporter, TC 3.A.1.1.9
aguG, 54121-55011 (+): transporter, TC 3.A.1.1.9
aguA, 55029-57068 (+): CAZyme, GH67
xynB1, 57084-58598 (+): CAZyme, GH39
kdgK, 58630-59574 (+): signal transduction protein, PfkB
kdgA, 59590-60240 (+)
uxuR, 60305-61054 (+): transcription factor, GntR,DBD-SUPERFAMILY + 0039384
uxaC, 61091-62512 (+)
uxuA, 62520-63635 (+)
uxuB, 63611-64456 (+)
orfA, 64533-65177 (+): transporter, TC 9.B.28.1.5
orfB, 65449-65964 (+)
transposase.CDS.1, 66146-67399 (+)
orfC, 67392-68192 (+): signal transduction protein, AAA
xynA, 68530-69768 (-)
xynX, 70385-71056 (+)
axe2, 71230-71889 (+)
xynB3, 71934-73541 (+): CAZyme, GH43_11
xylA, 73650-74987 (+)
xylB, 74995-76503 (+)
orfD, 77274-77747 (+)